Premarrubiin
KEGG compound C09177

## Properties
- Formula: C20H28O4
- Exact mass: 332.1988
- Mol weight: 332.43

## Classification
- Phytochemical compounds > Terpenoids > Diterpenoids (C20) > Others

## Cross-references
- CAS: 24703-43-3
- PubChem: 11369
- ChEBI: 8390
- KNApSAcK: C00003476
- J-GLOBAL: J171.220I
